RHEA:88239: Transferases; Acyltransferases; Transferring groups other than amino-acyl groups

Enzyme classification: EC 2.3.1.339, Transferases; Acyltransferases; Transferring groups other than amino-acyl groups
Equation: a fatty acyl-CoA + L-phenylalanine = an N-acyl-L-phenylalanine + CoA + H(+)
Left side:
- a fatty acyl-CoA [fatty acyl-CoA(4−)]: CHEBI:77636; formula C22H31N7O17P3SR, charge -4; SMILES *C(=O)SCCNC(=O)CCNC(=O)[C@H](O)C(C)(C)COP(=O)([O-])OP(=O)([O-])OC[C@H]1O[C@@H](n2cnc3c(N)ncnc32)[C@H](O)[C@@H]1OP(=O)([O-])[O-]
- L-phenylalanine [L-phenylalanine zwitterion]: CHEBI:58095; formula C9H11NO2, charge 0; SMILES [NH3+][C@@H](Cc1ccccc1)C(=O)[O-]
Right side:
- an N-acyl-L-phenylalanine [N-(fatty acyl)-L-phenylalanine(1−)]: CHEBI:149690; formula C10H9NO3R, charge -1; SMILES *C(=O)N[C@@H](Cc1ccccc1)C(=O)[O-]
- CoA [coenzyme A(4−)]: CHEBI:57287; formula C21H32N7O16P3S, charge -4; SMILES CC(C)(COP(=O)([O-])OP(=O)([O-])OC[C@H]1O[C@@H](n2cnc3c(N)ncnc32)[C@H](O)[C@@H]1OP(=O)([O-])[O-])[C@@H](O)C(=O)NCCC(=O)NCCS
- H(+) [hydron]: CHEBI:15378; formula H, charge 1; SMILES [H+]
Status: approved, chemically balanced.
Cross-references: MetaCyc RXN-25783
General form of 3 reaction(s):
- heptanoyl-CoA + L-phenylalanine = N-(heptanoyl)-L-phenylalanine + CoA + H(+) (RHEA:88419)
- octanoyl-CoA + L-phenylalanine = N-(octanoyl)-L-phenylalanine + CoA + H(+) (RHEA:88423)
- nonanoyl-CoA + L-phenylalanine = N-(nonanoyl)-L-phenylalanine + CoA + H(+) (RHEA:88427)

Literature: PMID:37328106, PMID:34099916
